RHEA:38999: a 1-acyl-sn-glycero-3-phospho-L-serine + H2O = a 1-acyl-sn-glycero-3-phosphate + L-serine + H(+)

Left side:
- a 1-acyl-sn-glycero-3-phospho-L-serine [1-acyl-sn-glycero-3-phosphoserine(1−)]: CHEBI:64379; formula C7H12NO9PR, charge -1; SMILES *C(=O)OC[C@@H](O)COP(=O)([O-])OC[C@H]([NH3+])C(=O)[O-]
- H2O [water]: CHEBI:15377; formula H2O, charge 0; SMILES O
Right side:
- a 1-acyl-sn-glycero-3-phosphate [1-acyl-sn-glycerol 3-phosphate(2−)]: CHEBI:57970; formula C4H6O7PR, charge -2; SMILES *C(=O)OC[C@@H](O)COP(=O)([O-])[O-]
- L-serine [L-serine zwitterion]: CHEBI:33384; formula C3H7NO3, charge 0; SMILES [NH3+][C@@H](CO)C(=O)[O-]
- H(+) [hydron]: CHEBI:15378; formula H, charge 1; SMILES [H+]
Reaction SMILES (left to right): *C(=O)OC[C@@H](O)COP(=O)([O-])OC[C@H]([NH3+])C(=O)[O-].[H]O[H]>>*C(=O)OC[C@@H](O)COP(=O)([O-])[O-].[NH3+][C@@H](CO)C(=O)[O-].[H+]
Status: approved, chemically balanced.
General form of 1 reaction(s):
- 1-(9Z-octadecenoyl)-sn-glycero-3-phospho-L-serine + H2O = 1-(9Z-octadecenoyl)-sn-glycero-3-phosphate + L-serine + H(+) (RHEA:38931)

Enzymes curated in Swiss-Prot (4 proteins, 4 organisms):
- Rattus norvegicus (Rat): Enpp2, Autotaxin (Q64610; physiological direction left-to-right; experimental; PMID:12354767)
- Bos taurus (Bovine): ENPP2, Autotaxin (A1A4K5; physiological direction left-to-right; by similarity)
- Homo sapiens (Human): ENPP2, Autotaxin (Q13822; physiological direction left-to-right; by similarity)
- Mus musculus (Mouse): Enpp2, Autotaxin (Q9R1E6; physiological direction left-to-right; by similarity)

Literature: PMID:12354767
